NAD(+) biosynthesis in Enterococcus faecalis (strain ATCC 700802 / V583)

Class: Cofactor biosynthesis

Sub-pathway: deamido-NAD(+) from nicotinate D-ribonucleotide
Step 1 of 1: Probable nicotinate-nucleotide adenylyltransferase, gene nadD (EF_2871), UniProt Q830B9, EC 2.7.7.18
  nicotinate beta-D-ribonucleotide + ATP + H(+) = deamido-NAD(+) + diphosphate [RHEA:22860]
  Function: Catalyzes the reversible adenylation of nicotinate mononucleotide (NaMN) to nicotinic acid adenine dinucleotide (NaAD).
  Evidence for the pathway: by sequence model

Sub-pathway: NAD(+) from deamido-NAD(+) (ammonia route)
Step 1 of 1: NH(3)-dependent NAD(+) synthetase, gene nadE (EF_2625), UniProt Q830Y9, EC 6.3.1.5
  deamido-NAD(+) + NH4(+) + ATP = AMP + diphosphate + NAD(+) + H(+) [RHEA:21188]
  Evidence for the pathway: by sequence model
